OLE1 (Acyl-CoA desaturase 1, P21147), Saccharomyces cerevisiae S288c

Lipid metabolism enzyme curated in SwissLipids (SLP:000000512). Curated reactions: 2.

1. 2 [Fe(II)-cytochrome b5] + 2 H(+) + hexadecanoyl-CoA + O2 => (9Z)-hexadecenoyl-CoA + 2 [Fe(III)-cytochrome b5] + 2 H2O (RHEA:36932)
2. 2 [Fe(II)-cytochrome b5] + 2 H(+) + O2 + octadecanoyl-CoA => (9Z)-octadecenoyl-CoA + 2 [Fe(III)-cytochrome b5] + 2 H2O (RHEA:19722)